baicalein metabolism

Organisms with evidence: Scutellaria baicalensis
Source: MetaCyc

Identifier: PWY-7212
Pathway class: Flavone Biosynthesis
Linked pathways: baicalin -> baicalein degradation (hydrogen peroxide detoxification); chrysin -> chrysin biosynthesis
Expected taxonomic range: Viridiplantae
Expected taxonomic range: Viridiplantae

Reactions in order:
1. baicalin + H2O => baicalein + D-glucopyranuronate (EC 3.2.1.167; RXN-11760)
   enzyme: baicalin-β-D-glucuronidase [Scutellaria baicalensis], encoded by SGUS (Q9LRC8)
   enzyme: baicalin β-D-glucuronidase, gene not recorded; inhibited by Fe3+
   follows step 3
2. chrysin + NADPH + oxygen + 2 H+ => baicalein + NADP+ + H2O (EC 1.14.13.-; RXN-14237)
   enzyme: chrysin 6-hydroxylase, gene not recorded
3. UDP-α-D-glucuronate + baicalein => H+ + UDP + baicalin (EC 2.4.1.253; RXN-11755)
   enzyme: baicalein 7-O-glucuronosyltransferase [Scutellaria baicalensis], encoded by UBGAT (B2BH32)
   follows step 1
4. UDP-α-D-glucose + baicalein => baicalein 7-O-β-D-glucoside + UDP + H+ (EC 2.4.1.-; RXN-14238)
   enzyme: baicalein 7-O-glucosyltransferase [Scutellaria baicalensis], encoded by ufgt (Q9SXF2)
   follows step 1, 2

Genes (3): SGUS, UBGAT, ufgt
